Hyperammonemia
Organism: Homo sapiens
Source: DisGeNet, disease

Members (105):
- ACAD9, ACADL, ACADM, ACADS, ACADVL, ACSF3, AGA, AGL, ALDH18A1, ARG1, ARSA, ARSB, ASL, ASS1, ATPAF2, AUH, BCKDHA, BCKDHB, CA5A, CD320, CLN3, CLN5, CLN6, CLN8, CPS1, CPT1A, CPT2, CYP27A1, DBT, DLD, ENO3, ETFA, ETFB, ETFDH, GAA, GALC, GALNS, GBA1, GBE1, GLA, GLB1, GLUD1, GM2A, GNPTAB, GYS1, GYS2, HADHA, HADHB, HGSNAT, HLCS
- HMGCL, HMGCS2, HYAL1, IDS, IDUA, IVD, LIPA, LMBRD1, LPIN1, MAN2B1, MANBA, MCCC1, MCCC2, MCEE, MCOLN1, MFSD8, MLYCD, MMAA, MMAB, MMACHC, MTR, MTRR, NAGA, NAGLU, NAGS, NEU1, NPC1, NPC2, OAT, OPA3, OTC, PCCA, PCCB, PFKM, POLG, PPT1, PYGL, PYGM, SERAC1, SGSH, SLC17A5, SLC22A5, SLC25A13, SLC25A15, SLC25A20, SLC37A4, SLC7A7, SMPD1, SUCLG1, SUMF1
- TAFAZZIN, TMEM70, TPP1, TYMS, WWTR1